Target: MFSD2A
Organism: Homo sapiens
Identifier: Q8NA29
Protein name: Sodium-dependent lysophosphatidylcholine symporter 1

Regulation collected from pathway and interaction resources:
1. AHR (Aryl hydrocarbon receptor) induces transcription of MFSD2A [ExTRI, NTNU.Curated, TRRUST, DoRothEA confidence D; PMID 21736709]
2. ARNT (Aryl hydrocarbon receptor nuclear translocator) induces transcription of MFSD2A [ExTRI, NTNU.Curated, TRRUST, DoRothEA confidence D; PMID 21736709]
3. GCM1 (Chorion-specific transcription factor GCMa) induces transcription of MFSD2A [ExTRI, NTNU.Curated, TRRUST, DoRothEA confidence D; PMID 20484742]
4. TRIM28 (Transcription intermediary factor 1-beta) regulates transcription of MFSD2A [PAZAR; PMID 17542650]

Intercellular roles and location: cell surface, extracellular, intracellular, plasma membrane, receptor, transmembrane